Pathway: UDP-N-acetyl-alpha-D-glucosamine biosynthesis
Organism: Anopheles gambiae (African malaria mosquito)

Class: Nucleotide-sugar biosynthesis

Sub-pathway: alpha-D-glucosamine 6-phosphate from D-fructose 6-phosphate
Step 1 of 1: Glucosamine-6-phosphate deaminase, gene Gnpda1, UniProt Q5TNH5, EC 3.5.99.6
  alpha-D-glucosamine 6-phosphate + H2O = beta-D-fructose 6-phosphate + NH4(+) [RHEA:12172]
  Location: Cytoplasm
  Evidence for the pathway: by similarity
